Regulated entity: WICH
Type: complex
Organism: Homo sapiens
Identifier: SIGNOR-C449
Members: SMARCA5, BAZ1B

Curated causal relations that act on it:
BAZ1B (Tyrosine-protein kinase BAZ1B) is a component of WICH (complex).
  Evidence (PMID 16603771; Homo sapiens): We show here that the WICH complex (WSTF-SNF2h) interacts with several nuclear proteins as follows: Sf3b155/SAP155, RNA helicase II/Gualpha, Myb-binding protein 1a, CSB, the proto-oncogene Dek, and nuclear myosin 1 in a large 3-MDa assembly, B-WICH, during active transcription. Our results show that a WSTF-SNF2h assembly is involved in RNA polymerase III transcription, and we suggest that WSTF-SNF2h-NM1 forms a platform in transcription while providing chromatin remodeling.

SMARCA5 (SWI/SNF-related matrix-associated actin-dependent regulator of chromatin subfamily A member 5) is a component of WICH (complex).
  Evidence (PMID 16603771; Homo sapiens): We show here that the WICH complex (WSTF-SNF2h) interacts with several nuclear proteins as follows: Sf3b155/SAP155, RNA helicase II/Gualpha, Myb-binding protein 1a, CSB, the proto-oncogene Dek, and nuclear myosin 1 in a large 3-MDa assembly, B-WICH, during active transcription. Our results show that a WSTF-SNF2h assembly is involved in RNA polymerase III transcription, and we suggest that WSTF-SNF2h-NM1 forms a platform in transcription while providing chromatin remodeling.